EC 1.21.99.5: tetrachloroethene reductive dehalogenase (BRENDA) (part 2 of 2)
Reaction: trichloroethene + chloride + acceptor = tetrachloroethene + reduced acceptor

Nijenhuis, I.; Zinder, S.H. Characterization of hydrogenase and reductive dehalogenase activities of Dehalococcoides ethenogenes strain 195 (2005), Appl. Environ. Microbiol., 71, 1664-1667.
Organisms: Dehalococcoides mccartyi
Natural substrates and products: tetrachloroethene + 2 H2 -> cis-1,2-dichloroethene + 2 chloride + 2 H+ (via trichloroethene, enables growth on tetrachloroethene as sole energy source)
Substrates and products: very low activity with reduced benzyl viologen; tetrachloroethene + reduced ethyl viologen -> cis-1,2-dichloroethene + chloride + ethyl viologen (via trichloroethene); tetrachloroethene + reduced methyl viologen -> cis-1,2-dichloroethene + 2 chloride + methyl viologen (via trichloroethene)
Localisation: membrane; periplasm

Siebert, A.; Neumann, A.; Schubert, T.; Diekert, G. A non-dechlorinating strain of Dehalospirillum multivorans: evidence for a key role of the corrinoid cofactor in the synthesis of an active tetrachloroethene dehalogenase (2002), Arch. Microbiol., 178, 443-449.
Organisms: Sulfurospirillum multivorans
Protein: strain N, DSM 15119, non-dechlorinating, strain K, DSM 12446, dechlorinating
Natural substrates and products: tetrachloroethene + 2 reduced acceptor -> cis-1,2-dichloroethene + 2 chloride + 2 acceptor + 2 H+ (via trichloroethene, enables growth on tetrachloroethene as sole energy source)
Substrates and products: tetrachloroethene + reduced methyl viologen -> cis-1,2-dichloroethene + 2 chloride + methyl viologen (via trichloroethene)
Cofactors: corrinoid (cofactor is absent in strain N and therefore the strain is unable to dechlorinate tetrachloroethene)
Metals and ions: Iron (iron-sulfur centre); sulfur (iron-sulfur centre)
Molecular weight: 53000 Da (SDS-PAGE, processed enzyme); 56000 Da (SDS-PAGE, unprocessed enzyme)
Purification: partial

Futagami, T.; Yamaguchi, T.; Nakayama, S.; Goto, M.; Furukawa, K. Effects of chloromethanes on growth of and deletion of the pce gene cluster in dehalorespiring Desulfitobacterium hafniense strain Y51 (2006), Appl. Environ. Microbiol., 72, 5998-6003.
Organisms: Desulfitobacterium hafniense, Desulfitobacterium hafniense Y51
Substrates and products: tetrachloroethene + reduced acceptor -> cis-1,2-dichlorethene + 2 chloride + acceptor [Desulfitobacterium hafniense, Desulfitobacterium hafniense Y51]
Inhibitors (-): carbon tetrachloride (growth inhibition at 0.001 mM) [Desulfitobacterium hafniense]; chloroform (significant growth inhibition of wild-type, no growth inhibition with mutant strains lacking the promoter of the enzyme gene cluster or the entire gene cluster) [Desulfitobacterium hafniense]; cis-1,2-dichloroethene is not inhibitory, previous findings of inhibition were due to contamination of cis-1,2-dichloroethene by chloroform. Carbon dichloride does not inhibit growth up to 1 mM [Desulfitobacterium hafniense]

John, M.; Schmitz, R.P.; Westermann, M.; Richter, W.; Diekert, G. Growth substrate dependent localization of tetrachloroethene reductive dehalogenase in Sulfurospirillum multivorans (2006), Arch. Microbiol., 186, 99-106.
Organisms: Sulfurospirillum multivorans
Localisation: cytoplasm (in cells grown on pyruvate plus fumarate, a major part of the enzyme is either localized in the cytoplasm or membrane associated facing the cytoplasm); membrane (in cells grown on pyruvate plus fumarate, a major part of the enzyme is either localized in the cytoplasm or membrane associated facing the cytoplasm. In cells grown on pyruvate or formate as electron donors and tetrachloroethene as electron acceptor, most of the enzyme is at the periplasmic side of the cytoplasmic membrane)

Costentin, C.; Robert, M.; Saveant, J. Does catalysis of reductive dechlorination of tetra- and trichloroethylenes by vitamin B12 and corrinoid-based dehalogenases follow an electron transfer mechanism? (2005), J. Am. Chem. Soc., 127, 12154-12155.
Organisms: synthetic construct
Reaction and mechanism: trichloroethene + chloride + acceptor = tetrachloroethene + reduced acceptor (an electron transfer mechanism is not consistent with experimental data of rate constants. The actual mechanism involves more intimate interactions between the electron donor and the substrate in which the latter enters the cobalt coordination sphere)

Diekert, G.; Gugova, D.; Limoges, B.; Robert, M.; Saveant, J.M. Electroenzymatic reactions. Investigation of a reductive dehalogenase by means of electrogenerated redox cosubstrates (2005), J. Am. Chem. Soc., 127, 13583-13588.
Organisms: Sulfurospirillum multivorans
Reaction and mechanism: trichloroethene + chloride + acceptor = tetrachloroethene + reduced acceptor (standard potential of the electron acceptor center in -0.57 V)
Substrates and products: tetrachloroethene + reduced benzylviologen -> trichloroethene + chloride + benzylviologen; tetrachloroethene + reduced cobaltocene -> trichloroethene + chloride + cobaltocene; tetrachloroethene + reduced methylviologen -> trichloroethene + chloride + methylviologen

Furukawa, K.; Suyama, A.; Tsuboi, Y.; Futagami, T.; Goto, M. Biochemical and molecular characterization of a tetrachloroethene dechlorinating Desulfitobacterium sp. strain Y51: a review (2005), J. Ind. Microbiol. Biotechnol., 32, 534-541.
Organisms: Desulfitobacterium sp., Desulfitobacterium sp. Y51
Substrates and products: 1,1,1,2,2,3,3-heptachloropropane + reduced acceptor -> 1,1,2,3,3,3-hexachloroprop-1-ene + chloride + acceptor [Desulfitobacterium sp., Desulfitobacterium sp. Y51]; 1,1,1,2-tetrachloroethane + reduced acceptor -> 1,1-dichlorethene + chloride + acceptor [Desulfitobacterium sp., Desulfitobacterium sp. Y51]; 1,1,2,2-tetrachloroethane + reduced acceptor -> cis-1,2-dichlorethene + chloride + acceptor [Desulfitobacterium sp., Desulfitobacterium sp. Y51]; 1,1,2-trichloroethene + reduced acceptor -> cis-1,2-dichlorethene + chloride + acceptor [Desulfitobacterium sp., Desulfitobacterium sp. Y51]; hexachloroethane + reduced acceptor -> cis-1,2-dichlorethene + chloride + acceptor [Desulfitobacterium sp.]; pentachloroethane + reduced acceptor -> cis-1,2-dichlorethene + chloride + acceptor [Desulfitobacterium sp.]; tetrachloroethene + reduced acceptor -> trichloroethene + chloride + acceptor [Desulfitobacterium sp., Desulfitobacterium sp. Y51]
Inhibitors (-): cis-1,2-dichloroethene (significant growth inhibition of strain in presence of cis-1,2-dichloroethene, during growth in presence of cis-1,2-dichloroethene, the enzyme gene cluster is deleted with high frequency) [Desulfitobacterium sp.]; propyliodide (25 mM, 13% residual activity. When exposed to light, the activity is restored to 59% after 6 h and 90% after 24 h) [Desulfitobacterium sp.]; sulfite (20 mM, residual activity 53%) [Desulfitobacterium sp.]
KM: 0.105 mM for tetrachloroethene (pH 7.5, 37°C) [Desulfitobacterium sp.]; 0.125 mM for hexachloroethane [Desulfitobacterium sp.]; 0.336 mM for 1,1,2,2-tetrachloroethane [Desulfitobacterium sp.]; 0.535 mM for 1,1,2-trichloroethene (pH 7.5, 37°C) [Desulfitobacterium sp.]; 0.6199 mM for pentachloroethane [Desulfitobacterium sp.]; 0.773 mM for 1,1,1,2-tetrachloroethane [Desulfitobacterium sp.]
Specific activity: 113.6 µmol/min/mg (pH 7.5, 37°C) [Desulfitobacterium sp.]
Localisation: periplasm [Desulfitobacterium sp.]
Post-translational modification: proteolytic modification (x * 61000 Da, unprocessed protein, x * 58000, mature protein) [Desulfitobacterium sp.]
Subunits: x * 58000, SDS-PAGE of mature protein [Desulfitobacterium sp.]
Molecular weight: 58000 Da (x * 58000, SDS-PAGE of mature protein) [Desulfitobacterium sp.]
pH optimum: 7-7.5 [Desulfitobacterium sp.]
Temperature optimum: 37 °C [Desulfitobacterium sp.]
Renaturation: in presence of 25 mM propyliodide, 13% residual activity. When exposed to light, the activity is restored to 59% after 6 h and 90% after 24 h [Desulfitobacterium sp.]

Schmitz, R.P.; Wolf, J.; Habel, A.; Neumann, A.; Ploss, K.; Svatos, A.; Boland, W.; Diekert, G. Evidence for a radical mechanism of the dechlorination of chlorinated propenes mediated by the tetrachloroethene reductive dehalogenase of Sulfurospirillum multivorans (2007), Environ. Sci. Technol., 41, 7370-7375.
Organisms: Sulfurospirillum multivorans
Substrates and products: 1,1,3-trichloro-1-propene + Ti(III) citrate -> 1,1-dichloro-1-propene + Cl- + ?; 2,3-dichloro-1-propene + Ti(III) citrate -> 2-chloropropene + Cl- + ? (as a side product, 2,5-dichloro-1,5-hexadiene is formed demonstrating that the reductive dechlorination of 2,3-dichloropropene proceeds via a radical reaction mechanism)

Kimoto, H.; Suye, S.; Makishima, H.; Arai, J.; Yamaguchi, S.; Fujii, Y.; Yoshioka, T.; Taketo, A. Cloning of a novel dehalogenase from environmental DNA (2010), Biosci. Biotechnol. Biochem., 74, 1290-1292.
Organisms: uncultured bacterium
Protein: D6RU53, D6RU55
Natural substrates and products: using pull-down assays PceA1 interacts with DnaK (Hsp70)
Substrates and products: tetrachloroethene + reduced methylviologen -> trichloroethene + chloride + methylviologen
Molecular weight: 55000 Da (deduced from cDNA); 56000 Da (deduced from cDNA)
pH optimum: 7.3 (assay at)
Temperature optimum: 30 °C (assay at)
Names used: PceA1 (highly homologous to PceA of Sulfurospirillum multivorans (93%)); PceA2 (highly homologous to PceA of Sulfurospirillum multivorans (63%)); tetrachloroethene (PCE) reductive dehalogenase

Chow, W.L.; Cheng, D.; Wang, S.; He, J. Identification and transcriptional analysis of trans-DCE-producing reductive dehalogenases in Dehalococcoides species (2010), ISME J., 4, 1020-1030.
Organisms: Dehalococcoides sp., Dehalococcoides sp. MB
Protein: mbrA (D6MZ08) [Dehalococcoides sp., Dehalococcoides sp. MB]
Substrates and products: tetrachloroethene + reduced acceptor -> trans-1,2 dichloroethene + acceptor + 2 chloride (dechlorination activity of tetrachloroethene to trans-1,2 dichloroethene is detected after 24 h of incubating the corresponding unstained gel fragment) [Dehalococcoides sp., Dehalococcoides sp. MB]
Expression: up-regulated (dceA6 gene is expressed 10fold after exposure to tetrachloroethene) [Dehalococcoides sp.]
Molecular weight: 50000 Da (predicted from cDNA) [Dehalococcoides sp.]
Names used: dceA6 [Dehalococcoides sp.]; mbrA [Dehalococcoides sp.]

Reinhold, A.; Westermann, M.; Seifert, J.; von Bergen, M.; Schubert, T.; Diekert, G. Impact of vitamin B12 on formation of the tetrachloroethene reductive dehalogenase in Desulfitobacterium hafniense strain Y51 (2012), Appl. Environ. Microbiol., 78, 8025-8032.
Organisms: Desulfitobacterium hafniense, Desulfitobacterium hafniense Y51
Activators (+): vitamin B12 (tetrachloroethene dehalogenase formation in fumarate-grown cells is influenced by vitamin B12) [Desulfitobacterium hafniense]
Function: metabolism (according to a model for the maturation of PceA, the pce genes are transcribed in tetrachloroethene-grown cells and the PceA cofactor-free precursor is formed and binds to the PceT chaperone. When corrinoid cofactor is provided by de novo biosynthesis, it is incorporated into prePceA. After incorporation of this cofactor and assembly and incorporation of the iron-sulfur clusters, the precursor protein is correctly folded and exported to the exoplasm by the Tat machinery. After cleavage of the signal peptide, the protein is bound to PceB, which may serve as a membrane anchor for PceA. In cells subcultivated for a few steps with fumarate instead of tetrachloroethene, corrinoid biosynthesis is impeded. This causes aggregation of the prePceA together with PceT and other proteins inside the cells. Excision of the pce gene cluster occurs upon longterm cultivation with fumarate. The loss of the gene cluster is delayed in the presence of exogenous vitamin B12) [Desulfitobacterium hafniense]
Expression: tetrachloroethene-depleted cells grown for several subcultivation steps on fumarate as an alternative electron acceptor lose the tetrachloroethene-reductive dehalogenase PceA activity by the transposition of the pce gene cluster. In the absence of vitamin B12, a gradual decrease of the PceA activity and protein amount is observed. In the presence of vitamin B12, a significant delay in the decrease of the PceA activity with an more than 90% loss after 20 subcultivation steps is observed. This corresponds to the decrease in the pceA gene level. In the absence or presence of exogenous vitamin B12, the intracellular corrinoid level decreases in fumarate-grown cells and the PceA precursor forms catalytically inactive, corrinoid-free multiprotein aggregates [Desulfitobacterium hafniense]

Buttet, G.F.; Holliger, C.; Maillard, J. Functional genotyping of Sulfurospirillum spp. in mixed cultures allowed the identification of a new tetrachloroethene reductive dehalogenase (2013), Appl. Environ. Microbiol., 79, 6941-6947.
Organisms: Sulfurospirillum sp. mixed culture SL2
Protein: pceA(TCE) (U3MYW0)
Substrates and products: no substrate: trichloroethene; tetrachloroethene + reduced acceptor -> trichloroethene + chloride + acceptor
Names used: PceATCE

Keller, S.; Ruetz, M.; Kunze, C.; Kraeutler, B.; Diekert, G.; Schubert, T. Exogenous 5,6-dimethylbenzimidazole caused production of a non-functional tetrachloroethene reductive dehalogenase in Sulfurospirillum multivorans (2014), Environ. Microbiol., 16, 3361-3369.
Organisms: Sulfurospirillum multivorans, Sulfurospirillum multivorans DSM 12446
Substrates and products: anaerobic growth in presence of dimethylbenzimidazole leads to replacement of the adenine moiety in the nucleotide loop of cofoactor norpseudo-B12 by dimethylbenzimidazole. The formation of the dimethylbenzimidazole-containing nor-B12 severely affects tetrachloroethene-dependent growth and the PceA activity. In dimethylbenzimidazole-treated cells processing of the cytoplasmic PceA precursor is impeded. PceA enriched from cells cultivated with dimethylbenzimidazole contains nor-B12. Nor-B12 purified from cells grown in the presence of dimethylbenzimidazole mediates the abiotic reductive dehalogenation of trichloroacetate to dichloroacetate at a 25fold lower rate in comparison with norpseudo-B12 [Sulfurospirillum multivorans, Sulfurospirillum multivorans DSM 12446]
Cofactors: anaerobic growth in presence of dimethylbenzimidazole leads to replacement of the adenine moiety in the nucleotide loop of norpseudo-B12 by dimethylbenzimidazole. The formation of the dimethylbenzimidazole-containing nor-B12 severely affects tetrachloroethene-dependent growth and the PceA activity. In dimethylbenzimidazole-treated cells processing of the cytoplasmic PceA precursor is impeded. PceA enriched from cells cultivated with dimethylbenzimidazole contains nor-B12. Nor-B12 purified from cells grown in the presence of dimethylbenzimidazole mediates the abiotic reductive dehalogenation of trichloroacetate to dichloroacetate at a 25fold lower rate in comparison with norpseudo-B12 [Sulfurospirillum multivorans]; vitamin B12 (corrinoid cofactor is norpseudo-B12, adenine instead of 5,6-dimethylbenzimidazole serves as lower ligand base of the central cobalt ion) [Sulfurospirillum multivorans]
Subunits: x * 53300, SDS-PAGE, mature protein [Sulfurospirillum multivorans]
Molecular weight: 53300 Da (x * 53300, SDS-PAGE, mature protein) [Sulfurospirillum multivorans]
Names used: PceA [Sulfurospirillum multivorans]

Lohner, S.; Spormann, A. Identification of a reductive tetrachloroethene dehalogenase in Shewanella sediminis (2013), Philos. Trans. R. Soc. Lond. B Biol. Sci., 368, 20120326.
Organisms: Shewanella sediminis
Protein: Ssed_3769 (A8FZV0)
Substrates and products: tetrachloroethene + reduced methyl viologen -> trichloroethene + chloride + methyl viologen
Activators (+): dechlorination activity occurs only in cell extracts from anaerobically grown cultures. Dechlorination activity requires that vitamin B12 was present in the growth medium of the cells
KM: 0.1-2 mM for tetrachloroethene (pH 8.0, temperature not specified in the publication)
Expression: the level of gene transcription for tetrahalogene dehalogenase is very low
Names used: RDH; Ssed_3769 (locus name)

Mac Nelly, A.; Kai, M.; Svatos, A.; Diekert, G.; Schubert, T. Functional heterologous production of reductive dehalogenases from Desulfitobacterium hafniense strains (2014), Appl. Environ. Microbiol., 80, 4313-4322.
Organisms: Desulfitobacterium hafniense, Desulfitobacterium hafniense DSM 10664, Desulfitobacterium hafniense Y51
Protein: Dhaf_0696 (B8FVX4), pceA (Q8L172) [Desulfitobacterium hafniense]; Dhaf_0696 (B8FVX4) [Desulfitobacterium hafniense DSM 10664]; pceA (Q8L172) [Desulfitobacterium hafniense Y51]
Substrates and products: 2,3-dichlorophenol + reduced acceptor -> 2-chlorophenol + chloride + oxidized acceptor [Desulfitobacterium hafniense, Desulfitobacterium hafniense DSM 10664]; 2,4,5-trichlorophenol + reduced acceptor -> 3,4-dichlorophenol + chloride + oxidized acceptor [Desulfitobacterium hafniense, Desulfitobacterium hafniense DSM 10664]; 2,4,6-trichlorophenol + reduced acceptor -> 4-chlorophenol + chloride + oxidized acceptor [Desulfitobacterium hafniense, Desulfitobacterium hafniense DSM 10664]; 2,4-dichlorophenol + reduced acceptor -> 4-chlorophenol + chloride + oxidized acceptor [Desulfitobacterium hafniense, Desulfitobacterium hafniense DSM 10664]; 3,5-dichlorophenol + reduced acceptor -> ? + chloride + oxidized acceptor [Desulfitobacterium hafniense]; no substrates: 2,6-dichlorophenol, 3,4-dichlorophenol [Desulfitobacterium hafniense, Desulfitobacterium hafniense DSM 10664]; tetrachloroethene + reduced acceptor -> trichloroethene + chloride + oxidized acceptor [Desulfitobacterium hafniense, Desulfitobacterium hafniense Y51]
Variants: synthesis (the expression of catalytically active PceA enzyme in Shimwellia blattae is significantly enhanced when its dedicated PceT chaperone is coproduced and when 5,6-dimethylbenzimidazole and hydroxocobalamin are added to the cultures) [Desulfitobacterium hafniense]
Cloning: expression in Shimwellia blattae [Desulfitobacterium hafniense]
Names used: PceA [Desulfitobacterium hafniense]; RdhA3 [Desulfitobacterium hafniense]

Glod, G.; Angst, W.; Holliger, C.; Schwarzenbach, R.P. Corrinoid-mediated reduction of tetrachloroethene, trichloroethene, and trichlorofluoroethene in homogeneous aqueous solution: Reaction kinetics and reaction mechanisms (1997), Environ. Sci. Technol., 31, 253-260.
Organisms: synthetic construct
Substrates and products: in homogeneous aqueous solution containing titanium(III) citrate or titanium(III)-nitrilotriacetic acid as bulk electron donor, cobalamin, cobinamide, and cobamide are effective electron transfer mediators for the reduction of tetrachloroethene, trichloroethene, and trichlorofluoroethene. For a given chlorinated ethene, the reaction rate varies only slightly with pH and type of corrinoid present and is about 5 and 50 times faster for tetrachloroethene as compared to trichlorofluoroethene and trichloroethene, respectively. The first and rate-limiting step of the reduction of tetrachloroethene, trichloroethene, and trichlorofluoroethene by super-reduced corrinoids is a dissociative one-electron transfer yielding the corresponding vinyl radicals

Renpenning, J.; Keller, S.; Cretnik, S.; Shouakar-Stash, O.; Elsner, M.; Schubert, T.; Nijenhuis, I. Combined C and Cl isotope effects indicate differences between corrinoids and enzyme (Sulfurospirillum multivorans PceA) in reductive dehalogenation of tetrachloroethene, but not trichloroethene (2014), Environ. Sci. Technol., 48, 11837-11845.
Organisms: Sulfurospirillum multivorans, Sulfurospirillum multivorans DSM 12446
Substrates and products: dehalogenation of tetrachloroethene results in a similar extent of C and Cl isotope fractionation, and in similar dual element isotope slopes for PceA enzyme and for abiotic dehylogenation by corrinoids. Catalytic dehalogenation by enzymes and different corrinoids display mechanistic and/or kinetic differences [Sulfurospirillum multivorans, Sulfurospirillum multivorans DSM 12446]; tetrachloroethene + reduced acceptor -> cis-1,2-dichlorethene + 2 chloride + acceptor [Sulfurospirillum multivorans, Sulfurospirillum multivorans DSM 12446]
Cofactors: vitamin B12 (PceA dehalogenase harbors either norpseudo-B12 as cofactor when Sulfurospirillum multivorans has been cultivated in the absence - or nor-B12 when Sulfurospirillum multivorans has been cultivated in its presence of 4,6-dimethylbenzimidazole. Dehalogenation rates with norpseudo-B12 reductive dehalogenase are faster than with nor-B12) [Sulfurospirillum multivorans]
Names used: tetrachloroethene reductive dehalogenase catalytic subunit PceA [Sulfurospirillum multivorans]

Zhao, S.; Ding, C.; He, J. Genomic characterization of Dehalococcoides mccartyi strain 11a5 reveals a circular extrachromosomal genetic element and a new tetrachloroethene reductive dehalogenase gene (2016), FEMS Microbiol. Ecol., 93, fiw235.
Organisms: Dehalococcoides mccartyi, Dehalococcoides mccartyi 11a5
Protein: A0A142VC48 [Dehalococcoides mccartyi, Dehalococcoides mccartyi 11a5]
Substrates and products: tetrachloroethene + reduced acceptor -> trichloroethene + chloride + oxidized acceptor [Dehalococcoides mccartyi, Dehalococcoides mccartyi 11a5]
Function: physiological function (the strain shows a close coupling of cell growth and chlorine removal during tetrachloroethene dechlorination) [Dehalococcoides mccartyi]

Holliger, C.; Wohlfarth, G.; Diekert, G. Reductive dechlorination in the energy metabolism of anaerobic bacteria (1999), FEMS Microbiol. Rev., 22, 383-398.
Organisms: uncultured bacterium
Function: physiological function (overview on dehalorespiration with H2 as electron donor and tetrachloroethene as electron acceptor. Tetrachloroethene reducing organisms include Desulfitobacterium sp., Dehalobacter restrictus as well as Dehalospirillum multivorans, Desulfuromonas chloroethenica, Dehalococcoides ethenogenes, and the facultative anaerobes Enterobacter strain MS-1 and Enterobacter agglomerans)

Zhao, S.; Rogers, M.J.; He, J. Microbial reductive dehalogenation of trihalomethanes by a Dehalobacter-containing co-culture (2017), Appl. Microbiol. Biotechnol., 101, 5481-5492 .
Organisms: Dehalobacter sp. THM1
Protein: A0A1I9LHM9
Substrates and products: 1,1,1-trichloroethane + reduced acceptor -> 1,1-dichloroethane + chloride + acceptor; bromoform + reduced acceptor -> dibromomethane + chloride + acceptor; chloroform + reduced acceptor -> dichloromethane + chloride + acceptor
Names used: RDase; reductive dehalogenase; ThMA

Ismaeil, M.; Yoshida, N.; Katayama, A. Identification of multiple dehalogenase genes involved in tetrachloroethene-to-ethene dechlorination in a Dehalococcoides-dominated enrichment culture (2017), BioMed Res. Int., 2017, 9191086 .
Organisms: Dehalococcoides sp. YN3
Natural substrates and products: chloroethene + reduced acceptor -> ethene + chloride + acceptor; dichloroethene + reduced acceptor -> chloroethene + chloride + acceptor; tetrachloroethene + reduced acceptor -> trichloroethene + chloride + acceptor; trichloroethene + reduced acceptor -> dichloroethene + chloride + acceptor
Names used: RdhA; reductive dehalogenase

Kranzioch, I.; Ganz, S.; Tiehm, A. Chloroethene degradation and expression of Dehalococcoides dehalogenase genes in cultures originating from Yangtze sediments (2015), Environ. Sci. Pollut. Res. Int., 22, 3138-3148 .
Organisms: Dehalococcoides sp.
Natural substrates and products: tetrachloroethene + reduced acceptor -> trichloroethene + chloride + acceptor
Names used: PceA

Wang, S.; Chng, K.R.; Chen, C.; Bedard, D.L.; He, J. Genomic Ccharacterization of Dehalococcoides mccartyi strain JNA that reductively dechlorinates tetrachloroethene and polychlorinated biphenyls (2015), Environ. Sci. Technol., 49, 14319-14325 .
Organisms: Dehalococcoides mccartyi, Dehalococcoides mccartyi JNA
Natural substrates and products: 2,2',3,4,4',5,5'-heptachlorobiphenyl + reduced acceptor -> ? + chloride + acceptor [Dehalococcoides mccartyi, Dehalococcoides mccartyi JNA]; tetrachloroethene + reduced acceptor -> trichloroethene + chloride + acceptor [Dehalococcoides mccartyi, Dehalococcoides mccartyi JNA]
Names used: PCE/PCB RDase [Dehalococcoides mccartyi]; RD11 [Dehalococcoides mccartyi]; RD8 [Dehalococcoides mccartyi]

Kunze, C.; Diekert, G.; Schubert, T. Subtle changes in the active site architecture untangled overlapping substrate ranges and mechanistic differences of two reductive dehalogenases (2017), FEBS J., 284, 3520-3535 .
Organisms: Desulfitobacterium hafniense, Desulfitobacterium hafniense Y51
Natural substrates and products: trichloroethene + chloride + acceptor -> tetrachloroethene + reduced acceptor [Desulfitobacterium hafniense, Desulfitobacterium hafniense Y51]
Substrates and products: the enzyme shows no dihaloelimination activity towards 1,1,2-trichloroethane or 1,1,1-trichloroethane [Desulfitobacterium hafniense, Desulfitobacterium hafniense Y51]
Variants: R357E (inactive) [Desulfitobacterium hafniense]; R357K (the mutant shows about 1% of wild type activity) [Desulfitobacterium hafniense]; R357N (the mutant shows about 10% of wild type activity) [Desulfitobacterium hafniense]; R357Q (the mutant shows about 70% of wild type activity) [Desulfitobacterium hafniense]; Y298F (inactive) [Desulfitobacterium hafniense]; Y298H (the mutant shows about 30% of wild type activity) [Desulfitobacterium hafniense]; Y298S (the mutant shows about 3% of wild type activity) [Desulfitobacterium hafniense]; Y298T (the mutant shows about 10% of wild type activity) [Desulfitobacterium hafniense]
Subunits: x * 70000, SDS-PAGE [Desulfitobacterium hafniense]
Names used: PCE reductive dehalogenase [Desulfitobacterium hafniense]; PceA [Desulfitobacterium hafniense]; tetrachloroethene reductive dehalogenase [Desulfitobacterium hafniense]

Gadkari, J.; Goris, T.; Schiffmann, C.L.; Rubick, R.; Adrian, L.; Schubert, T.; Diekert, G. Reductive tetrachloroethene dehalogenation in the presence of oxygen by Sulfurospirillum multivorans physiological studies and proteome analysis (2018), FEMS Microbiol. Ecol., 94, fix176.
Organisms: Sulfurospirillum multivorans, Sulfurospirillum multivorans DSMZ 12446
Natural substrates and products: tetrachloroethene + 2 reduced acceptor -> cis-1,2-dichloroethene + 2 chloride + 2 acceptor + 2 H+ [Sulfurospirillum multivorans, Sulfurospirillum multivorans DSMZ 12446]
Subunits: x * 50000, SDS-PAGE [Sulfurospirillum multivorans]
Names used: PceA [Sulfurospirillum multivorans]

Gadkari, J.; Goris, T.; Schiffmann, C.L.; Rubick, R.; Adrian, L.; Schubert, T.; Diekert, G. Reductive tetrachloroethene dehalogenation in the presence of oxygen by Sulfurospirillum multivorans physiological studies and proteome analysis (2018), FEMS Microbiol. Ecol., 94, doi: 10.1093/femsec/fix176 .
Organisms: Desulfitobacterium hafniense, Desulfitobacterium hafniense Y51
Natural substrates and products: tetrachloroethene + 2 reduced acceptor -> cis-1,2-dichloroethene + 2 chloride + 2 acceptor + 2 H+ [Desulfitobacterium hafniense, Desulfitobacterium hafniense Y51]
Subunits: x * 50000, SDS-PAGE [Desulfitobacterium hafniense]
Names used: PceA [Desulfitobacterium hafniense]

Alfan-Guzman, R.; Ertan, H.; Manefield, M.; Lee, M. Isolation and characterization of Dehalobacter sp. strain TeCB1 including identification of TcbA a novel tetra- and trichlorobenzene reductive dehalogenase (2017), Front. Microbiol., 8, 558 .
Organisms: Dehalobacter sp. TeCB1
Natural substrates and products: 1,2,4,5-tetrachlorobenzene + reduced acceptor -> 1,3-dichlorobenzene + 1,4-dichlorobenzene + chloride + acceptor; 1,2,4-trichlorobenzene + reduced acceptor -> 1,3-dichlorobenzene + 1,4-dichlorobenzene + chloride + acceptor
Substrates and products: 1,2,4,5-tetrachlorobenzene + reduced methyl viologen -> 1,2,4-trichlorobenzene + chloride + methyl viologen; 1,2,4-trichlorobenzene + reduced methyl viologen -> 1,3-dichlorobenzene + 1,4-dichlorobenzene + chloride + methyl viologen
Names used: 1,2,4,5-TeCB reductive dehalogenase; RDase; TcbA; tetrachlorobenzene dehalogenase

Matturro, B.; Presta, E.; Rossetti, S. Reductive dechlorination of tetrachloroethene in marine sediments Biodiversity and dehalorespiring capabilities of the indigenous microbes (2016), Sci. Total Environ., 545-546, 445-452 .
Organisms: Dehalococcoides mccartyi
Natural substrates and products: cis-1,2-dichloroethene + reduced acceptor -> monochloroethene + chloride + acceptor; monochloroethene + reduced acceptor -> ethene + chloride + acceptor; tetrachloroethene + reduced acceptor -> trichloroethene + chloride + acceptor; trichloroethene + reduced acceptor -> cis-1,2-dichloroethene + chloride + acceptor